Kinetic measurements of one enzymatic reaction
Enterococcus faecalis: carbamate kinase (EC 2.7.2.2).
  reverse direction; rate law Rapid equilibrium random; pH 8, 30 °C; Kd(Carbamoyl phosphate) 0.002 ± 0.00021 M, concentration(Carbamoyl phosphate) 0.00025 to 0.002 M, Kd(ADP) 6e-05 ± 8e-06 M, Km(ADP) 4e-05 ± 6e-06 M, concentration(Mg2+) 0.001 M, Vmax 0.007 ± 0.0002333 mol s^-1 g^-1, concentration(unknown compound) 0.001 mg/ml, Km(Carbamoyl phosphate) 0.0014 ± 0.00016 M, concentration(ADP) 2e-05 to 0.0002 M
  forward direction; rate law Rapid equilibrium random; pH 8, 30 °C; Kd(ATP) 0.00125 ± 0.00014 M, concentration(unknown compound) 0.002 mg/ml, Km(Carbamate) 0.00474 ± 0.0002 M, Vmax 0.0014 ± 3.333e-05 mol s^-1 g^-1, concentration(Mg2+) 0.001 M, Km(ATP) 0.00062 ± 9e-05 M, Kd(Carbamate) 0.0125 ± 0.00131 M
  reverse direction; rate law Competitive inhibition; recombinant; pH 8.15, 25 °C; concentration(Adenine) 0 to 0.004 M, Ki(Adenine) 0.0016 M, concentration(ADP) 1e-05 to 0.0001 M, concentration(Carbamoyl phosphate) 0.0001 M
  forward direction; recombinant; pH 8.94, 25 °C; Km(Carbamate) 0.000135 M, Vmax 0.0045 mol s^-1 g^-1, concentration(ATP) 0.002 M
  forward direction; recombinant; pH 8.48, 25 °C; Km(Carbamate) 0.00015 M, Vmax 0.004667 mol s^-1 g^-1, concentration(ATP) 0.002 M
  forward direction; recombinant; pH 8.15, 25 °C; Km(Carbamate) 0.00015 M, Vmax 0.004667 mol s^-1 g^-1, concentration(ATP) 0.002 M
  forward direction; recombinant; pH 8.13, 25 °C; Vmax 0.00375 mol s^-1 g^-1, concentration(ADP) 0.001 M, Km(Carbamate) 0.0002 M
  forward direction; recombinant; pH 7.59, 25 °C; concentration(ATP) 0.001 M, Vmax 0.00375 mol s^-1 g^-1, Km(Carbamate) 0.00018 M
  reverse direction; rate law Product inhibition; recombinant; pH 8.15, 25 °C; Ki(ATP) 0.00012 M
  reverse direction; rate law Sequential ordered Bi Bi; recombinant; pH 8.15, 25 °C; Kd(ADP) 5e-06 M, Km(Carbamoyl phosphate) 0.0001 M, concentration(Carbamoyl phosphate) 5e-06 to 0.0002 M, kcat 730 s^-1, concentration(ADP) 4.9e-06 to 0.000196 M, Km(ADP) 5e-05 M
  forward direction; rate law Product inhibition; recombinant; pH 8.15, 25 °C; Ki(ADP) 7.6e-06 M
  forward direction; rate law Sequential ordered Bi Bi; recombinant; concentration(ATP) 3.37e-06 to 0.000101 M, kcat 92 s^-1, Km(ATP) 8e-06 M, Km(Carbamate) 8e-05 M, concentration(Carbamate) 6.14e-05 to 0.000987 M, Kd(ATP) 7e-05 M
Enterococcus faecalis: carbamate kinase (EC 2.7.2.2), arcC1 (P0A2X7), arcC2 (P59625). Source: PURIFICATION AND PROPERTIES OF CARBAMATE KINASE FROM STREPTOCOCCUS FAECALIS (PMID 14264883).
  forward direction; rate law Michaelis-Menten; pH 8.4, 30 °C; Km(ATP) 0.001 M, concentration(ATP) 0 to 0.01 M, concentration(Carbamate) 0.033 M
Enterococcus faecalis: carbamate kinase (EC 2.7.2.2), arcC1 (P0A2X7), arcC2 (P59625). Source: A kinetic study of the mechanism of crystalline carbamate kinase (PMID 4958913).
  forward direction; concentration(Enzyme) 0.00085 to 0.0025 mg/ml, Keq 0.0257
Enterococcus faecalis: carbamate kinase (EC 2.7.2.2), arcC2 (P59625), arcC1 (P0A2X7). Source: Carbamyl and acetyl phosphokinase activities of Streptococcus faecalis and Escherichia coli (PMID 14081915).
  forward direction; rate law Michaelis-Menten; pH 8.5, 37 °C; concentration(ATP) 0.0286 M, concentration(Carbamate) 0 to 0.4 M, Km(Carbamate) 0.002 M
  forward direction; rate law Michaelis-Menten; pH 8.5, 37 °C; Km(ATP) 0.0048 M, concentration(ATP) 0 to 0.0286 M, concentration(Carbamate) 0.4 M
Escherichia coli: carbamate kinase (EC 2.7.2.2), allK (P37306). Source: Carbamyl and acetyl phosphokinase activities of Streptococcus faecalis and Escherichia coli (PMID 14081915).
  forward direction; rate law Michaelis-Menten; pH 8.5, 37 °C; concentration(ATP) 0.0286 M, Km(Carbamate) 0.17 M, concentration(Carbamate) 0 to 0.4 M
  forward direction; rate law Michaelis-Menten; pH 8.5, 37 °C; Km(ATP) 0.0042 M, concentration(Carbamate) 0.4 M, concentration(ATP) 0 to 0.0286 M
  forward direction; inhibited by AMP; rate law Competitive inhibition; pH 8.5, 37 °C; concentration(Carbamate) 0.4 M, Ki(AMP) 0.0051 M, concentration(ATP) 0.0286 M
  forward direction; inhibited by GMP; rate law Competitive inhibition; pH 8.5, 37 °C; concentration(Carbamate) 0.4 M, concentration(ATP) 0.0286 M, Ki(GMP) 0.0027 M
  forward direction; inhibited by Arginine; IC50(Arginine) 0.15 to 0.2 M, concentration(ATP) 0.0286 M, concentration(Carbamate) 0.14 M
Escherichia coli: biotin carboxylase (EC 6.3.4.14), accC (P24182). Source: Mutations at four active site residues of biotin carboxylase abolish substrate-induced synergism by biotin (PMID 10079084).
  reverse direction; rate law Michaelis-Menten; recombinant; pH 8, 25 °C; Km(Carbamoyl phosphate) 0.0112 ± 0.0013 M, concentration(Carbamoyl phosphate) 0.001 to 0.01 M, Vmax 0.8717 ± 0.05333 s^-1
  reverse direction
  reverse direction; rate law Michaelis-Menten; recombinant; pH 8, 25 °C; Km(ADP) 8e-05 ± 1e-05 M, Vmax/Km(ADP) 1.09e+04 ± 2028 M^-1 s^-1
Escherichia coli: biotin carboxylase (EC 6.3.4.14), accC (P24182). Source: Do cysteine 230 and lysine 238 of biotin carboxylase play a role in the activation of biotin? (PMID 10747803).
  reverse direction; rate law Michaelis-Menten; recombinant; pH 8, 25 °C; Km(Carbamoyl phosphate) 0.00484 ± 0.00024 M, kcat 0.005167 ± 0.0001667 s^-1
  reverse direction; rate law Michaelis-Menten; recombinant; pH 8, 25 °C; Km(ADP) 0.00019 ± 1e-05 M, kcat 0.005167 ± 0.0001667 s^-1
  reverse direction
Escherichia coli: biotin carboxylase (EC 6.3.4.14), accC (P24182). Source: Site-directed mutagenesis of ATP binding residues of Biotin carboxylase (PMID 11346647).
  reverse direction; cofactor Mg2+
  values for mutant H209A, pH 8.0, 25.0 °C: Km(ADP) 0.00039 M, Km(Carbamoyl phosphate) 0.0073 M
  values for mutant E276Q, pH 8.0, 25.0 °C: Km(ADP) 0.00042 M, Km(Carbamoyl phosphate) 0.0023 M
  values for mutant K159Q, pH 8.0, 25.0 °C: Km(ADP) 0.00093 M, Km(Carbamoyl phosphate) 0.003 M
  values for mutant K116Q, pH 8.0, 25.0 °C: Km(ADP) 0.00031 M, Km(Carbamoyl phosphate) 0.005 M
Escherichia coli: biotin carboxylase (EC 6.3.4.14), accC (P24182). Source: Kinetic characterization of mutations found in propionic acidemia and methylcrotonylglycinuria: evidence for cooperativity in biotin carboxylase (PMID 14960587).
  reverse direction
  values for mutant R338Q, pH 8.0, 25.0 °C: Km(Carbamoyl phosphate) 0.0024 M, Km(ADP) 0.00065 M
  values for mutant R338S, pH 8.0, 25.0 °C: Km(Carbamoyl phosphate) 0.0069 M, Km(ADP) 0.00039 M
  values for mutant M169K, pH 8.0, 25.0 °C: Km(Carbamoyl phosphate) 0.0036 M, Km(ADP) 0.00014 M

Reaction: ATP + Carbamate <-> ADP + Carbamoyl phosphate (SABIO-RK)
Pathways: Metabolic pathways; Nitrogen metabolism
KEGG Reaction: R01395
MetaNetX Reaction: MNXR106966
Rhea Reaction: 30755
MetaCyc Reaction: RXN-14196